A KEGG ortholog group

Pathways
Vascular smooth muscle contraction (map04270)
Parathyroid hormone synthesis, secretion and action (map04928)
Pathogenic Escherichia coli infection (map05130)
Human cytomegalovirus infection (map05163)
Pathways in cancer (map05200)

Functional classification
KEGG Orthology (KO) > Brite Hierarchies > Protein families: genetic information processing > Membrane trafficking
Membrane trafficking > Others > Rho GTPase associated proteins > Rho guanine nucleotide exchange factors (GEFs)

Name of this ortholog: Rho guanine nucleotide exchange factor 11
KEGG ortholog K12331
Symbol: ARHGEF11

Genes in model organisms
Homo sapiens (human): ARHGEF11
Mus musculus (house mouse): Arhgef11
Rattus norvegicus (rat): Arhgef11
Danio rerio (zebrafish): arhgef11

Cross-references
GO: 0005085

References
Jackson M et al. Modulation of the neuronal glutamate transporter EAAT4 by two interacting proteins. Nature 410:89-93 (2001) doi:10.1038/35065091
